RHEA:63576: ecdysone 22-phosphate + H2O = ecdysone + phosphate

Participants:
- ecdysone 22-phosphate [ecdysone 22-phosphate(2−)]: CHEBI:147380; formula C27H43O9P, charge -2; SMILES C[C@@H]([C@H]1CC[C@@]2(O)C3=CC(=O)[C@@H]4C[C@@H](O)[C@@H](O)C[C@]4(C)[C@H]3CC[C@]12C)[C@@H](CCC(C)(C)O)OP(=O)([O-])[O-]
- H2O [water]: CHEBI:15377; formula H2O, charge 0; SMILES O
- ecdysone: CHEBI:16688; formula C27H44O6, charge 0; SMILES C[C@H]([C@H](O)CCC(C)(C)O)[C@H]1CC[C@@]2(O)C3=CC(=O)[C@@H]4C[C@@H](O)[C@@H](O)C[C@]4(C)[C@H]3CC[C@]12C
- phosphate [hydrogenphosphate]: CHEBI:43474; formula HO4P, charge -2; SMILES O=P([O-])([O-])O
Reaction SMILES (left to right): [H][C@@]12C[C@@H](O)[C@@H](O)C[C@]1(C)[C@@]1([H])CC[C@@]3(C)[C@@](O)(CC[C@]3([H])[C@H](C)[C@@H](CCC(C)(C)O)OP(=O)([O-])[O-])/C1=C/C2=O.[H]O[H]>>[H][C@@]12C[C@@H](O)[C@@H](O)C[C@]1(C)[C@@]1([H])CC[C@@]3(C)[C@@](O)(CC[C@]3([H])[C@H](C)[C@H](O)CCC(C)(C)O)/C1=C/C2=O.O=P([O-])([O-])O
Status: approved, chemically balanced.
Gene Ontology function: GO:0102531 ecdysteroid-phosphate phosphatase activity
Cross-references: MetaCyc RXN-14766

Enzymes curated in Swiss-Prot (2 proteins, 2 organisms):
- Bombyx mori (Silk moth): EPP, Ecdysteroid-phosphate phosphatase (Q7YTB0; experimental; PMID:12721294)
- Drosophila melanogaster (Fruit fly): Epp, Ecdysteroid-phosphate phosphatase (Q9VCE9; experimental; PMID:17348005)

Literature: PMID:18937503, PMID:19524123, PMID:12721294
